Mutation-caused aberrant Abeta to electron transfer in Complex IV
KEGG network element N00999, Homo sapiens
Type: Variant

Definition:
APP* -> Abeta -| CxIV -> H2O

Steps:
(1) APP* leads to Abeta (Amyloid beta protein 42, Amyloid beta protein 40).
(2) Abeta inhibits CxIV (MT-CO3+MT-CO1+MT-CO2+(COX4I1, COX4I2)+COX5A+COX5B+(COX6A1, COX6A2)+(COX6B1, COX6B2)+COX6C+(COX7A1, COX7A2, COX7A2L)+COX7B+COX7C+(COX8A, COX8C)).
(3) CxIV leads to H2O.

Variants:
  351v1 (APP*)  APP mutation

Metabolites:
  Beta-amyloid protein 42 (C16515)
  Beta-amyloid protein 40 (C16514)
  H2O (C00001)

Genes:
  APP; amyloid beta precursor protein (GeneID 351)
  COX3; cytochrome c oxidase III (GeneID 4514)
  COX1; cytochrome c oxidase subunit I (GeneID 4512)
  COX2; cytochrome c oxidase subunit II (GeneID 4513)
  COX4I1; cytochrome c oxidase subunit 4I1 (GeneID 1327)
  COX4I2; cytochrome c oxidase subunit 4I2 (GeneID 84701)
  COX5A; cytochrome c oxidase subunit 5A (GeneID 9377)
  COX5B; cytochrome c oxidase subunit 5B (GeneID 1329)
  COX6A1; cytochrome c oxidase subunit 6A1 (GeneID 1337)
  COX6A2; cytochrome c oxidase subunit 6A2 (GeneID 1339)
  COX6B1; cytochrome c oxidase subunit 6B1 (GeneID 1340)
  COX6B2; cytochrome c oxidase subunit 6B2 (GeneID 125965)
  COX6C; cytochrome c oxidase subunit 6C (GeneID 1345)
  COX7A1; cytochrome c oxidase subunit 7A1 (GeneID 1346)
  COX7A2; cytochrome c oxidase subunit 7A2 (GeneID 1347)
  COX7A2L; cytochrome c oxidase subunit 7A2 like (GeneID 9167)
  COX7B; cytochrome c oxidase subunit 7B (GeneID 1349)
  COX7C; cytochrome c oxidase subunit 7C (GeneID 1350)
  COX8A; cytochrome c oxidase subunit 8A (GeneID 1351)
  COX8C; cytochrome c oxidase subunit 8C (GeneID 341947)

Network maps:
  Alzheimer disease (nt06460)
  Pathways of neurodegeneration (nt06466)

Pathways:
  Alzheimer disease (hsa05010)

Diseases:
  Alzheimer disease (H00056)

References:
  Hauptmann S et al. Mitochondrial dysfunction in sporadic and genetic Alzheimer's disease. Exp Gerontol 41:668-73 (2006) doi:10.1016/j.exger.2006.03.012
  Golpich M et al. Mitochondrial Dysfunction and Biogenesis in Neurodegenerative diseases: Pathogenesis and Treatment. CNS Neurosci Ther 23:5-22 (2017) doi:10.1111/cns.12655
  Lin MT and Beal MF. Mitochondrial dysfunction and oxidative stress in neurodegenerative diseases. Nature 443:787-95 (2006) doi:10.1038/nature05292
  Rodolfo C et al. Proteomic analysis of mitochondrial dysfunction in neurodegenerative diseases. Expert Rev Proteomics 7:519-42 (2010) doi:10.1586/epr.10.43
